Relations of Homo sapiens SFN in INOH, through Pathway Commons
These relations were computed from reaction records, so a cited paper may support only one of the underlying steps. Where INOH names a whole class, such as kinases, every member is listed, tested or not.

SFN changes the state of LEF1 [PMID 15066285, 15473860]; TCF7 [PMID 15066285, 15473860]; TCF7L1 [PMID 15066285, 15473860]; TCF7L2 [PMID 15066285, 15473860].
SFN controls transport of LEF1 [PMID 15066285, 15473860]; TCF7 [PMID 15066285, 15473860]; TCF7L1 [PMID 15066285, 15473860]; TCF7L2 [PMID 15066285, 15473860].